A KEGG ortholog group

Pathways
* Protein digestion and absorption (map04974)

Diseases
* Congenital fibrosis of the extraocular muscles (H00838)

Functional classification
* KEGG Orthology (KO) > Brite Hierarchies > Protein families: signaling and cellular processes > Glycosaminoglycan binding proteins
* Glycosaminoglycan binding proteins > Heparan sulfate / Heparin > Extracellular matrix molecules

This ortholog is collagen type XXV alpha.
KEGG ortholog K24356
Symbol: COL25A

Genes in model organisms
* Homo sapiens (human): COL25A1
* Mus musculus (house mouse): Col25a1
* Rattus norvegicus (rat): Col25a1
* Danio rerio (zebrafish): col25a1

Cross-references
* GO: 0030020 0001540

References
* Hashimoto T et al. CLAC: a novel Alzheimer amyloid plaque component derived from a transmembrane precursor, CLAC-P/collagen type XXV. EMBO J 21:1524-34 (2002) doi:10.1093/emboj/21.7.1524
